Possible Homo sapiens genes, matched automatically to the figure's text: IGF1, AKT1, IDO1

Caption: Leu supplementation leads to tumor cell death by inducing apoptosis and oxidative stress. Leu supplementation can lead to tumor cells death via the following three mechanisms: (1) The modulation of tumor cell metabolism. Leu supplementation favors oxidative phosphorylation (OXPHOS) over glycolysis by increasing oxygen consumption and mitochondrial biogenesis, while reducing glucose consumption. This metabolic shift promotes apoptosis and oxidative stress in tumor cells; (2) The regulation of the mTORC1 signaling through kinase pathway. Leu supplementation inhibits the expression of insulin-like growth factor 1 (IGF-1) and increases p53 levels. This results in the inhibition of the PI3K/AKT1/mTORC1 signaling axis in tumor cells, leading to apoptosis and tumor cell death; (3) The modulation of the immune response. Leu supplementation enhances anti-tumor immunity by inhibiting immunosuppressive regulatory T cells. This effect is mediated by mTORC1 activation, which leads to the inhibition of programmed cell death protein 1 (PD-1). Additionally, Leu competes with kynurenine in the kynurenine pathway (KP), thereby restoring the antitumor effects of T cells and natural killer (NK) cells. Therefore, the inhibitory effect of Leu, in combination with indoleamine 2,3-dioxygenase 1 (IDO1) and tryptophan 2,3-dioxygenase (TDO) inhibitors on kynurenine. Arrows in green stand for “activation”, “stimulation”, “increase in level”. Arrows in red stand for “decease in level”. Red bars and crosses stand for “inhibition”
Paper: Double-Edge Effects of Leucine on Cancer Cells. Burkitkan Akbay, et al. Biomolecules. 2024 Nov;14(11). PMC11591885, F2
Pathway figure: Leu supplementation leads to tumor cell death by inducing apoptosis and oxidative stress
